A compound

## Properties
* Formula: C10H16O
* Exact mass: 152.1201
* Mol weight: 152.23

## Reactions
* alpha-Pinene + Oxygen + 2 H+ + 2 e- <=> this compound + H2O (R06404, EC 1.14.-.-)
* this compound <=> Pinocarvone + H+ (R06405, EC 1.1.-.-)

## Pathways
* Pinene, camphor and geraniol degradation (map00907)

## Classification
* Lipids > PR  Prenol lipids > PR01 Isoprenoids > PR0102 C10 isoprenoids (monoterpenes) > PR010212 Bicyclic monoterpenoids
* Phytochemical compounds > Terpenoids > Monoterpenoids (C10) > Cyclic monoterpenes

Name of this compound: Pinocarveol
KEGG compound C11941

## Cross-references
* CAS: 5947-36-4
* PubChem: 14102
* LIPIDMAPS: LMPR0102120025
* KNApSAcK: C00000829 C00011040
* NIKKAJI: J21.517A
